CCNF: pathway-derived functional interactions
Reactome functional interaction network. Organism: Homo sapiens.

CCNF acts on [catalysis, same complex, shared input] UBE2A.
CCNF acts on and is acted on by [catalysis, same complex, shared input] CCDC22, COMMD1, CUL1, DCUN1D3, RBX1, RPS27A, SKP1, UBA52, UBB, UBC.
CCNF acts on and is acted on by [catalysis, shared input] BTRC, DTX3L, FBXL12, FBXL13, FBXL14, FBXL15, FBXL16, FBXL18, FBXL19, FBXL20, FBXL21P, FBXL22, FBXL3, FBXL4, FBXL5, FBXL7, FBXL8, FBXO10, FBXO11, FBXO15, FBXO17, FBXO2, FBXO21, FBXO22, FBXO27, FBXO30, FBXO31, FBXO32, FBXO4, FBXO40, FBXO41, FBXO44, FBXO6, FBXO7, FBXO9, FBXW10, FBXW11, FBXW12, FBXW2, FBXW4, FBXW5, FBXW7, FBXW8, FBXW9, HECTD2, HERC5, HERC6, HUWE1, LMO7, LONRF1, MIB2, MYLIP, NEDD4L, RBBP6, RBCK1, RLIM, RNF114, RNF115, RNF144B, RNF19A, RNF19B, RNF213, RNF217, SIAH1, SIAH2, SKP2, SMURF2, SPSB1, TRIM21, TRIM36, TRIM69, TRIP12, UBR2, UNKL, WSB1, ZNRF1, ZNRF2.
CCNF is acted on by [catalysis, inhibition, same complex, shared input] DCUN1D1, NEDD8, UBE2M.
CCNF is acted on by [catalysis] COPS2, COPS3, COPS4, COPS5, COPS6, COPS7A, COPS7B, COPS8, GPS1.
CCNF is functionally linked, without direction, to [same complex, shared input] CAND1.